hypothetical protein (PA5270)

Organism: Pseudomonas aeruginosa PAO1
Location: Unknown
General function: transport
Specific function: transporter activity